Organism: Homo sapiens
Source: CORUM
Cell line: HEK293 cells
Purification: participant identification method; biophysical; molecular function
Reference: PMID 10493729

Subunits (2):
- GRIK2 (glutamate ionotropic receptor kainate type subunit 2): Glutamate receptor ionotropic, kainate 2
- GRIK3 (glutamate ionotropic receptor kainate type subunit 3): Glutamate receptor ionotropic, kainate 3

Complex: GRIK2-GRIK3 complex
The coassembly of GluR7 with GluR6 markedly decreased the amplitude of agonist responses (PMID: 10493729).
Synonyms: GLUR6-GLUR7 complex
Functions: glutamate-gated receptor activity; kainate selective glutamate receptor activity; kainate selective glutamate receptor complex; ionotropic glutamate receptor binding
Drugs: Topiramate reduces membrane depolarization by AMPA/Kainate receptors. The efficacy of topiramate in migraine is likely due to inhibitory effects on the AMPA and kainate subtypes of glutamate receptors and, to a lesser extent, voltage-gated calcium channels (PMID: 32119417). Topiramate was also found to alter the gut microbiome to aid in its anti-seizure effect (PMID: 37942078).
